Kinetic measurements of one enzymatic reaction
Pseudomonas sp.: hydroxydechloroatrazine ethylaminohydrolase (EC 3.5.4.43), atzB (P95442). Source: Hydroxyatrazine N-ethylaminohydrolase (AtzB): an amidohydrolase superfamily enzyme catalyzing deamination and dechlorination (PMID 17660279).
  - forward direction; rate law Michaelis-Menten; recombinant; pH 7, 23 °C; Km(2-Chloro-4-hydroxy-6-(N-isopropylamino)-1,3,5-triazine) 0.00012 ± 8e-06 M, kcat 1.9 ± 0.1 s^-1, concentration(2-Chloro-4-hydroxy-6-(N-isopropylamino)-1,3,5-triazine) 0 to 0.0001 M, kcat/Km(2-Chloro-4-hydroxy-6-(N-isopropylamino)-1,3,5-triazine) 1.6e+04 ± 1000 M^-1 s^-1

Reaction: H2O + 2-Chloro-4-hydroxy-6-(N-isopropylamino)-1,3,5-triazine <-> Cl- + N-Isopropylammelide (SABIO-RK)